Pathway figure: Comprehensive Overview of Globally Approved JAK Inhibitors
Paper: A Comprehensive Overview of Globally Approved JAK Inhibitors. Ahmed M. Shawky, et al. Pharmaceutics. 2022 May;14(5):1001. PMC9146299, F31

Caption: Proposed metabolic pathway and metabolites of fedratinib in humans.
